Enzyme: LYN (LYN proto-oncogene, Src family tyrosine kinase)
Organism: Homo sapiens
Source: iPTMnet

Substrates (phosphorylation sites) (36):
- RGS16 (regulator of G protein signaling 16): Y168 (HPRD); PMID 11602604, 12588871
- NMT1 (N-myristoyltransferase 1): Y180 (HPRD); PMID 11594778
- LPXN (leupaxin): Y72 (neXtProt); Y72 (SIGNOR); Y72 (UniProt); PMID 17640867
- DAPP1 (dual adaptor of phosphotyrosine and 3-phosphoinositides 1): Y139 (HPRD); PMID 10880360, 17389395, 19901323
- CD84 (CD84 molecule): Y296 (UniProt); PMID 16037392
- SNCA (synuclein alpha): Y125 (HPRD); PMID 11162638, 11744621, 12096713
- PPP1R8 (protein phosphatase 1 regulatory subunit 8): Y264 (HPRD); Y335 (HPRD); Y122 (HPRD); Y193 (HPRD); Y111 (HPRD); Y40 (HPRD); Y264 (UniProt); PMID 11104670
- CFTR (CF transmembrane conductance regulator): Y512 (RLIMS-P); Y515 (RLIMS-P); Y517 (RLIMS-P); PMID 24178769
- DOK2 (docking protein 2): Y271 (HPRD); Y299 (HPRD); Y345 (HPRD); PMID 10428862, 16497976, 19901323
- ZDHHC5 (zDHHC palmitoyltransferase 5): Y91 (UniProt); PMID 32958780
- PLCG2 (phospholipase C gamma 2): Y753 (HPRD); Y759 (HPRD); PMID 12181444, 15144186, 7682059, 16497976, 19901323
- CD79B (CD79b molecule): Y196 (HPRD); Y207 (HPRD); Y103 (HPRD); Y92 (HPRD); PMID 9531288
- MUC1 (mucin 1, cell surface associated): Y1229 (neXtProt); PMID 12750561
- FCGR2B (Fc gamma receptor IIb): Y292 (HPRD); Y273 (HPRD); Y291 (HPRD); Y272 (HPRD); PMID 8756631
- CD79A (CD79a molecule): Y188 (HPRD); Y150 (HPRD); PMID 9531288
- LYN (LYN proto-oncogene, Src family tyrosine kinase): Y397 (HPRD); Y397 (neXtProt); Y397 (UniProt); Y508 (UniProt); PMID 18088087, 18691976, 19901323, 20068231, 9171348, 14563648, 21636860, 18070987, 15592455
- SLC4A1 (solute carrier family 4 member 1 (Diego blood group)): Y21 (HPRD); Y359 (HPRD); Y8 (HPRD); Y904 (HPRD); PMID 10942405, 1998697, 2065070
- STAT5A (signal transducer and activator of transcription 5A): Y694 (neXtProt); PMID 9573010
- TEC (tec protein tyrosine kinase): Y519 (neXtProt); Y519 (UniProt); PMID 9473212, 19690332
- TRPV4 (transient receptor potential cation channel subfamily V member 4): Y253 (HPRD); PMID 12538589
- PAG1 (phosphoprotein membrane anchor with glycosphingolipid microdomains 1): Y105 (neXtProt); Y317 (UniProt); PMID 16920712, 10790433
- SLAMF1 (signaling lymphocytic activation molecule family member 1): Y327 (SIGNOR); PMID 15315965
- CDK4 (cyclin dependent kinase 4): Y17 (neXtProt); PMID 18479465
- CDK2 (cyclin dependent kinase 2): Y15 (RLIMS-P); PMID 8806683
- PLCG1 (phospholipase C gamma 1): Y771 (HPRD); Y783 (HPRD); Y771 (RLIMS-P); PMID 15144186, 16497976, 1689310, 17016520, 17389395, 20068231, 7682059, 8657103, 8885868
- BTK (Bruton tyrosine kinase): Y551 (HPRD); Y551 (neXtProt); Y551 (SIGNOR); Y551 (UniProt); PMID 11226282, 11598012, 8629002, 8630736
- PTPN6 (protein tyrosine phosphatase non-receptor type 6): Y564 (HPRD); Y564 (SIGNOR); Y564 (UniProt); PMID 10488096, 10574931, 12468540, 8114715, 8692915
- CDK1 (cyclin dependent kinase 1): Y15 (HPRD); Y15 (RLIMS-P); PMID 16497976, 17016520, 18452278, 18669648, 18691976, 19413330, 19415658, 19651622, 19901323, 20058876, 20068231, 8084605 and 2 more
- HCLS1 (hematopoietic cell-specific Lyn substrate 1): Y222 (HPRD); Y378 (HPRD); Y397 (HPRD); Y378 (SIGNOR); Y397 (SIGNOR); PMID 10066823, 9104825
- CDKN1B (cyclin dependent kinase inhibitor 1B): Y88 (HPRD); Y88 (neXtProt); Y88 (SIGNOR); Y88 (UniProt); PMID 17254966, 21423214, 16195327
- PRKCD (protein kinase C delta): Y155 (HPRD); Y187 (HPRD); Y52 (HPRD); Y567 (HPRD); Y64 (HPRD); Y313 (neXtProt); Y334 (neXtProt); PMID 10945993, 7575560, 18387943, 20190138
- MAP4K1 (mitogen-activated protein kinase kinase kinase kinase 1): Y381 (HPRD); PMID 11514608
- CD19 (CD19 molecule): Y409 (HPRD); Y500 (HPRD); Y531 (HPRD); Y409 (neXtProt); Y531 (neXtProt); Y500 (SIGNOR); Y531 (SIGNOR); PMID 10933394, 16497976
- SYK (spleen associated tyrosine kinase): Y131 (HPRD); Y323 (neXtProt); Y348 (neXtProt); Y352 (neXtProt); Y323 (UniProt); PMID 9820500, 14871838, 19369195
- CD72 (CD72 molecule): Y39 (neXtProt); Y7 (neXtProt); PMID 9590210
- FCGR2A (Fc gamma receptor IIa): Y280 (HPRD); Y287 (HPRD); Y303 (HPRD); PMID 8756631
